MNXR172264: succinyl-CoA:acetate CoA-transferase

Reaction: acetyl-CoA + (R)-malate = acetate + (R)-malyl-CoA
Mass and charge balanced.
EC numbers: 2.8.3.18 (succinyl-CoA:acetate CoA-transferase)

The same reaction in each source database:
- SABIO-RK 14387: Acetyl-CoA + D-Malate = Acetate + D-Malyl-CoA
